Relations of Homo sapiens YBEY in Comparative Toxicogenomics Database, through Pathway Commons
This database curates links between chemicals and genes. Its gene-to-gene pairs are inferred by rule, often only because both genes are linked to the same chemical, so the cited papers may not show a direct effect.

YBEY has its expression controlled by NOG [PMID 27188386].
YBEY is affected by 17beta-estradiol [PMID 23019147]; Lactic Acid [PMID 30851411]; all-trans-retinoic acid [PMID 33167477]; bisphenol A [PMID 33376534]; cadmium atom [PMID 35301059]; carbamazepine [PMID 25979313]; dorsomorphin [PMID 27188386]; gallic acid [PMID 34408198]; methylmercury chloride [PMID 26272509, 27188386]; paracetamol [PMID 21420995]; sunitinib [PMID 31533062]; valproic acid [PMID 23179753, 24383497, 25979313, 26272509, 27188386, 28001369].